CDP-diacylglycerol biosynthesis in Pasteurella multocida (strain Pm70)

Class: Phospholipid metabolism

Sub-pathway: CDP-diacylglycerol from sn-glycerol 3-phosphate
Step 1 of 3: Glycerol-3-phosphate acyltransferase, gene plsB (PM1182), UniProt Q9CLN7, EC 2.3.1.15
  sn-glycerol 3-phosphate + an acyl-CoA = a 1-acyl-sn-glycero-3-phosphate + CoA [RHEA:15325]
  Location: Cell inner membrane; Peripheral membrane protein; Cytoplasmic side
